juniperonate biosynthesis

Organisms with evidence: Anemone leveillei
Source: PlantCyc 17.0

Identifier: PWY-7619
Pathway class: Polyunsaturated Fatty Acid Biosynthesis
Linked pathways: α-linolenoyl-CoA -> α-linolenate biosynthesis I (plants and red algae)
Expected taxonomic range: Eukaryota
References: PMID 17384161, 18758077

Summary:
Juniperonate is a naturally occurring methylene-interrupted polyunsaturated fatty acids. It is found in high abundance in the seeds of the conifer Juniperus communis (common juniper), but is also found in other conifers, flowering plants, and also in some marine invertebrates. It is present in the seeds of the conifer Platycladus orientalis, which is used in traditional Chinese medicines, and was shown to have an an antiproliferative activity [PMID 18758077]. Two Δ5-desaturases, AL10 and AL21, were cloned and characterized from Anemone leveillei, an angiosperm species whose seed oil contains a significant amount of sciadonate, which is incorporated mainly into the sn-2 position of triacylglycerols in the seed. The two desaturases act on acyl-CoA, rather than acyl-lipd substrates [PMID 17384161]. Co-expression of either enzyme with a Δ9-elongase from Isochrysis galbana resulted in the production of juniperonate [PMID 17384161].

Reaction steps:
1. malonyl-CoA + α-linolenoyl-CoA + H+ => (11Z,14Z,17Z)-3-oxoicosatrienoyl-CoA + coenzyme A + CO2 (EC 2.3.1.199; RXN-13441)
   no enzyme is linked to this step in the database
2. (11Z,14Z,17Z)-3-oxoicosatrienoyl-CoA + NAD(P)H + H+ => (3R,11Z,14Z,17Z)-3-hydroxyicosatrienoyl-CoA + NAD(P)+ (EC 1.1.1.330; RXN-12994)
   no enzyme is linked to this step in the database
3. (3R,11Z,14Z,17Z)-3-hydroxyicosatrienoyl-CoA => (2E,11Z,14Z,17Z)-icosatetraenoyl-CoA + H2O (EC 4.2.1.134; RXN-13001)
   no enzyme is linked to this step in the database
4. (2E,11Z,14Z,17Z)-icosatetraenoyl-CoA + NADH + H+ => (11Z,14Z,17Z)-icosatrienoyl-CoA + NAD+ (EC 1.3.1.93; RXN-12997)
   no enzyme is linked to this step in the database
5. (11Z,14Z,17Z)-icosatrienoyl-CoA + dioxygen + a ferrocytochrome b5 + H+ => juniperonoyl-CoA + H2O + a ferricytochrome b5 (EC 1.14.19.37; RXN-11678)
   enzyme: (11Z,14Z,17Z)-icosa-11,14,17-trienoyl-CoA Δ5 desaturase [Anemone leveillei], encoded by AL10. Note: Two Δ5-desaturases were cloned and characterized from Anemone leveillei [17384161]. The two desaturases are believed to act on acyl-CoA substrates. The AL10 only utilized 20:2 and 20:3 polyunsaturated fatty acids as substrates. Expression of AL10 alone in the transgenic Arabidopsis plants did not result in production of sciadonic acid (20:3Δ5,11,14). However, co-expression of AL10 with an Isochrysis galbana Δ9-elongase resulted in the production of sciadonic acid and juniperonic acid (20:4Δ5,11,14,17).
   enzyme: (11Z,14Z,17Z)-icosa-11,14,17-trienoyl-CoA Δ5 desaturase [Anemone leveillei], encoded by AL21; evidence: PMID 17384161. Note: Two Δ5-desaturases were cloned and characterized from Anemone leveillei. The two desaturases are believed to act on acyl-CoA substrates. The AL10 only utilized 20:2 and 20:3 polyunsaturated fatty acids as substrates, whereas the AL21 acted on both saturated and unsaturated fatty acids, including 16:0, 18:0, 18:2, 18:3, 20:2 and 20:3. Expression of AL21 alone in the transgenic Arabidopsis plants resulted in the production of 16:1Δ5, 18:1Δ5, 18:3Δ5,9,12, and 18:4Δ5,9,12,15. Co-expression of AL21 with an Isochrysis galbana Δ9-elongase resulted in the production of sciadonic acid (20:3Δ5,11,14) and juniperonic acid (20:4Δ5,11,14,17).

Genes (2): AL10, AL21
